Reaction: pseudoisoeugenol = (E)-anethole + H2O
Not balanced or not checked.
Compounds:
- pseudoisoeugenol (MNXM12795; metacycM:CPD-9947), C10H12O2, charge 0, SMILES C/C=C/C1=CC(OC)=CC=C1O
- (E)-anethole (MNXM740246; chebi:35616), C10H12O, charge 0, SMILES C/C=C/C1=CC=C(OC)C=C1
- H2O (WATER; mnx:WATER), H2O, charge 0, SMILES [H]O[H]

The same reaction in each source database:
- ModelSEED: H2O + Anethole = 2 H+ + pseudoisoeugenol

Names: RXN-9334.c

Source identifiers: ModelSEED rxn25504
MetaNetX MNXR197169
